MNXR149917: steroid 22S-hydroxylase

Reaction: 6-oxocampestanol + a reduced flavin + O2 = cathasterone + an oxidized flavin + H2O
Not balanced or not checked.
EC numbers: 1.14.14.178 (steroid 22S-hydroxylase)

The same reaction in each source database:
- MetaCyc RXN-715: 6-oxocampestanol + dioxygen + a reduced [NADPH-hemoprotein reductase] => cathasterone + H2O + an oxidized [NADPH-hemoprotein reductase]
